Curated chemical-gene interactions, Comparative Toxicogenomics Database
Organism: Mus musculus

The compound results in increased mutagenesis of gene:
- Kras, Trp53 (PMID 23703846)

Compound: 3,4,3',4'-tetrachloroazobenzene (MeSH C013279)
